Pathway figure: A model for the biosynthesis, intracellular trafficking, and secretion of aflatoxins via a concerted mechanism involving peroxisomes, lipid droplets (LDs), and endomembrane components
Paper: The Peroxygenase Activity of the Aspergillus flavus Caleosin, AfPXG, Modulates the Biosynthesis of Aflatoxins and Their Trafficking and Extracellular Secretion via Lipid Droplets. Abdulsamie Hanano, et al. Front Microbiol. 2018;9:158. PMC5808235, F9

Caption: A model for the biosynthesis, intracellular trafficking, and secretion of aflatoxins via a concerted mechanism involving peroxisomes, lipid droplets (LDs), and endomembrane components. In this scheme, the caleosin/peroxygenase (CLO/PXG) enzyme, located on LDs, is a component of oxylipin metabolism that converts fatty acyl peroxides (FA-OOH) to fatty acyl hydroxides (FA-OH). This is part of the oxidative signaling cascade that regulates the expression of several components of the aflatoxin (AF) gene cluster located in the nucleus. AF biosynthesis begins in peroxisomes with the β-oxidation of long chain fatty acids (LCFAs) to acetyl-CoA which is then converted to the polyketide, Norsolorinic acid (Nor Acid), via polyketide synthase. Vesicles and LDs, loaded with Nor Acid, then bud off from peroxisomes (and possibly also from mitochondria) and are trafficked via CVT (cytoplasmic vacuole targeting) vesicles that contain middle and late aflatoxin enzymes such as Nor-1, Ver-1, and Omt-A. The aflatoxin-loaded vesicles fuse with secretory vesicles to form aflatoxisomes that can either be recycled via the vacuole or secreted from the cell (black arrows). In the alternative pathway that has been elucidated in this study, LDs can also become loaded with AF and can then either be recycled via the vacuole or secreted from the cell (red arrows). Silencing of the AfCLO gene results in the downregulation of several key AF gene cluster components, as well as much reduced LD accumulation and an almost total cessation of AF biosynthesis and secretion.
